EC 2.3.1.37: 5-aminolevulinate synthase (BRENDA) (part 2 of 6)
Reaction: succinyl-CoA + glycine = 5-aminolevulinate + CoA + CO2
Function in Mus musculus: physiological function (construction of a green fluorescent protein knock-in mouse line in which the Alas1 gene encoding ALAS-N is replaced with a green fluorescent protein gene. Mice bearing a homozygous knock-in allele Alas1GFP /GFP are lethal by embryonic day 8.5. The Alas1 expression level differs substantially in tissues) [Okano 2010]; metabolism (the enzyme catalyzes the first step of heme formation) [Stojanovski 2014a]; metabolism (5-aminolevulinate synthase catalyzs the initial step of mammalian heme biosynthesis) [Stojanovski 2015a, Stojanovski 2014b]; the adenosyl-binding site Lys221 contributes to binding and orientation of succinyl-CoA for effective catalysis [Stojanovski 2015a]; metabolism (5-aminolevulinate synthase catalyzes the initial step of mammalian heme biosynthesis) [Stojanovski 2015b]; residue Asn150 is essential for establishing a catalytic balance between the forward and reverse reactions [Stojanovski 2015b]; malfunction (mutations of the murine ALAS2 active site loop result in increased production of protoporphyrin IX, the precursor for heme. Generation of protoporphyrin IX is a crucial component in the widely used photodynamic therapies of cancer and other dysplasias. ALAS2 variants that cause high levels of protoporphyrin IX accumulation provide a means of targeted, and potentially enhanced, photosensitization. ALAS2-induced protoporphyrin IX accumulation followed by light exposure combined with paclitaxel treatment causes cell death) [Fratz 2014]; metabolism (5-aminolevulinate synthase catalyzes the first committed step of heme biosynthesis in animals) [Fratz 2014]; malfunction (genetic mutations in the erythroid-specific isoform ALAS2 are associated with two inherited blood disorders, X-linked sideroblastic anemia (XLSA) and X-linked protoporphyria (XLPP). XLSA is caused by diminished ALAS2 activity leading to decreased ALA and heme syntheses and ultimately ineffective erythropoiesis, whereas XLPP results from gain-of-function ALAS2 mutations and consequent overproduction of protoporphyrin IX and increase in Zn2+-protoporphyrin levels) [Na 2018a]
Expression in Mus musculus: up-regulated (in mouse model of erythropoietic protoporphyria, isoflurane induces 5-aminolevulinate synthase activity and increases excretion of porphyrin precursors) [Buzaleh 2009]; down-regulated (the enzyme is negatively regulated by heme at the level of mitochondrial import) [Fratz 2014]
Localisation in Mus musculus: mitochondrion [Fratz 2014]
Source tissue in Mus musculus: erythroleukemia cell line (erythroid-specific isoform) [Hofer 2003, Lake-Bullock 1993]; enzyme is synthezised in the cytosol as the precursor protein and then imported into the mitochondria matrix and cleaved to the mature enzyme, the targeting information is encoded in nonoverlapping regions of the presequence [Ferreira 1995b, Dailey 1997]; brain (ALA-S activity is induced by acute administration of anaesthetics (89%), veronal (240%), and ethanol (80). ALA-S mRNA expression augmented by chronic administration of eflurane, allylisopropylacetamide and veronal) [Rodriguez 2005]; adrenal gland (high expression of isoform ALAS1) [Okano 2010]; endocrine gland (high expression of isoform ALAS1) [Okano 2010]; eosinophil (high expression of isoform ALAS1) [Okano 2010]; exocrine gland (including submandibular and parotid glands, high expression of ALAS1) [Okano 2010]; hematopoietic progenitor cell (high expression of isoform ALAS1) [Okano 2010]; Leydig cell (high expression of isoform ALAS1) [Okano 2010]; neutrophil (high expression of isoform ALAS1) [Okano 2010]; testis (high expression of isoform ALAS1) [Okano 2010]; thyroid gland (high expression of isoform ALAS1) [Okano 2010]; erythrocyte [Lendrihas 2010a, Lendrihas 2009]; erythroid cell [Stojanovski 2016a, Stojanovski 2016b, Na 2018a, Na 2018b, Stojanovski 2019]; peripheral blood cell [Stojanovski 2016b]
Variants in Mus musculus: site-directed mutagenesis of hypoxia-inducible factor-1, i.e. HIF-1, binding site in promotor sequence -328/-318, reveales HIF-1 like activation of enzyme expression during hypoxia [Hofer 2003]; stable MEL mutant, no induction of enzyme expression by dimethylsulfoxide, hexamethylene diacetamide and butyric acid, decline of enzyme activity after DMSO application [Lake-Bullock 1993]; expression of erythroid-specific isoform in MEL mutant under control of metallothionin promotor results in induction of enzyme activity by addition of Zn2+ and Cd2+ in absence of DMSO [Lake-Bullock 1993]; K313A (site-directed mutagenesis, mutants of erythroid-specific isoform, exchange of active site lysine residue 313, binding of pyridoxal 5'-phosphate and glycine noncovalently, reduced activity, because covalent binding is required) [Ferreira 1995a]; K313G (site-directed mutagenesis, mutants of erythroid-specific isoform, exchange of active site lysine residue 313, binding of pyridoxal 5'-phosphate and glycine noncovalently, reduced activity, because covalent binding is required) [Ferreira 1995a]; K313H (site-directed mutagenesis, mutants of erythroid-specific isoform, exchange of active site lysine residue 313, binding of pyridoxal 5'-phosphate and glycine noncovalently, reduced activity, because covalent binding is required) [Ferreira 1995a]; G142C (glycine-rich motif mutant, 15fold increased dissociation constant value for binding of cofactor pyridoxal 5'-phosphate, 6% turnover compared to the wild-type, 4fold increase of Km-value for glycine) [Gong 1996]; G144A (glycine-rich motif mutant, 8.5fold increased dissociation constant value for binding of cofactor pyridoxal 5'-phosphate, 43% turnover compared to the wild-type, unaltered Km-values for the substrates) [Gong 1996]; G144S (glycine-rich motif mutant, 8fold increased dissociation constant value for binding of cofactor pyridoxal 5'-phosphate, 39% turnover compared to the wild-type, unaltered Km-values for the substrates) [Gong 1996]; G144T (glycine-rich motif mutant, 24.5fold increased dissociation constant value for binding of cofactor pyridoxal 5'-phosphate, 21% turnover compared to the wild-type, unaltered Km-values for the substrates) [Gong 1996]; K313A (mutation site located at the active site of 1 subunit, functional complementation of Escherichia coli mutant strain hemA-, no activity) [Tan 1996]; K313A/R149A (each mutation site located on 1 subunit, 2 plasmids, coexpression of the dimer in Escherichia coli hemA-, functional complementation, 26% activity compared to wild-type) [Tan 1996]
Variants in Mus musculus: R149A (mutation site located at the active site of 1 subunit, functional complementation of Escherichia coli mutant strain hemA-, no activity) [Tan 1996]; Y121F (exchange mutant of potential cofactor binding residue Tyr121, 5% activity compared to the wild-type, Km for glycine is 5fold increased, lower affinity for pyridoxal 5'phosphate) [Tan 1998a]; Y121H (exchange mutant of potential cofactor binding residue Tyr121, 36% activity compared to the wild-type, Km for glycine is 34fold increased, lower affinity for pyridoxal 5'phosphate) [Tan 1998a]; D279A (exchange mutant of potential cofactor binding residue Asp279, no activity, dissociation constant for pyridoxal 5'-phosphate is 19fold increased, different mode of cofactor binding, no formation of quinonoid reaction intermediate, which can be restored by addition of analogue N-methyl-pyridoxal 5'-phosphate) [Gong 1998]; D279E (exchange mutant of potential cofactor binding residue Asp279, 30fold reduced catalytic efficiency for succinyl-CoA compared to the wild-type) [Gong 1998]; R433K (active site mutant, 2fold increased activity) [Tan 1998b]; R433L (active site mutant, similar to the wild-type) [Tan 1998b]; R439K (active site mutant, 77% activity compared to the wild-type, 9-13fold increased Km for both substrates, 5fold increased dissociation constant for glycine) [Tan 1998b]; R439L (active site mutant, no activity, 30fold increased dissociation constant for glycine) [Tan 1998b]; K313H (formation of quinonoid reaction intermediates) [Hunter 1999]; K313R (formation of quinonoid reaction intermediates) [Hunter 1999]; circularly permuted enzyme variants with N-terminal amino acids corrosponding to L25, Q69, N404, N408 and a monomeric protein consisting of two wild-type enzyme subunits covalently linked through the N-terminus of one subunit to the C-terminuns of the other. Analysis of guanidine hydrochloride-induced unfolding, conformational stability, and structure [Cheltsov 2003]; linkage of two subunits into a single polypeptide chain dimer 2XALAS, results in enzyme with about 7fold greater turnover number than wild-type and with greater A410/A330 ratio [Zhang 2005]; S254A (increase in Km value for succinyl-Coa and kcat value. Removal of the side chain hydroxyl group alters the microenvironment of the PLP cofactor and hinders succinyl-CoA binding) [Lendrihas 2010a]; S254T (decrease in kcat value without altering Km value) [Lendrihas 2010a]; R85K (catalytic efficiency similar to wild-type) [Lendrihas 2009]
Variants in Mus musculus: R85L (68fold increase in catalytic efficincy with substrate octanoyl-CoA) [Lendrihas 2009]; R85L/T430V (strong decrease in catalytic efficiency) [Lendrihas 2009]; a single chain dimeric ALAS variant is created, in which one of the two active sites harbors a K313A mutation eliminating measurable enzyme activity in order to investigate the unusual enhanced enzymatic activity resulting from linking ALAS dimmers. The two active sites in ALAS/ALAS differentially contribute to the enhanced activity of the enzyme, even though the amount of ALA produced during the first turnover is identical in both active sites. The kcat values of the K313A variants differ significantly depending on which of the two active sites harbors the mutation [Turbeville 2011]; K221V (random mutagenesis, library screening, the mutation produces a 23fold increased Km for succinyl-CoA and a 97% decrease in kcat/Km for succinyl-CoA. This reduction in the specificity constant does not stem from lower affinity toward succinyl-CoA, since the Kd for succinyl-CoA of K221V is lower than that of the wild-type enzyme. Mutant K221V has a stronger binding affinity for succinyl-CoA compared to the wild-type enzyme. The mutation reduces the rates of quinonoid intermediate II formation and decay) [Stojanovski 2015a]; T148A (site-directed mutagenesis, the active site Thr148 mutation modulates the enzyme's strict amino acid substrate specificity) [Stojanovski 2014b]; selection of functional mALAS2 variants from the Thr148/Asn150 library of constructs is accomplished by reversing the 5-aminolevulinate auxotrophic phenotype of Escherichia coli hemA (HU227) cells [Stojanovski 2015b]; N150A (site-directed mutagenesis, the mutation significantly reduces the rate of quinonoid intermediate formation in the forward direction) [Stojanovski 2015b]; N150F (site-directed mutagenesis, the mutation significantly reduces the rate of quinonoid intermediate formation in the forward direction, while increasing the reverse reaction rate) [Stojanovski 2015b]; N150G (site-directed mutagenesis, the mutation significantly reduces the rate of quinonoid intermediate formation in the forward direction) [Stojanovski 2015b]; N150H (site-directed mutagenesis, the mutation significantly reduces the rate of quinonoid intermediate formation in the forward direction, while increasing the reverse reaction rate) [Stojanovski 2015b]; N150W (site-directed mutagenesis, the mutation significantly reduces the rate of quinonoid intermediate formation in the forward direction) [Stojanovski 2015b]
Variants in Mus musculus: K313A (site-directed mutagenesis, inactive mutant) [Fratz 2014]; generation of enzyme mutant with mutated mitochondrial presequences, at residues C11 C38, and C70, and a mutation in the active site loop Expression of the mutants in human cells causes significant cellular accumulation of protoporphyrin IX, particularly in the membrane. ALAS2 expression results in an increase in cell death in comparison to aminolevulinic acid treatment producing a similar amount of protoporphyrin IX. Supplementation of cell culture medium with glycine leads to increased protoporphyrin IX accumulation in Malas2-expressing HeLa cells [Fratz 2014]; R433K (site-directed mutagenesis, mALAS2 variant with a mutated presequence, the mutation results in an increase in activity to twice that of the wild-type enzyme, i.e. a 2fold increase in the kcat value and a 1.65 to 1.85fold enhancement in the specificity constants for glycine and succinyl-CoA over those of wild-type, mature mALAS2, 2.5fold increase in protoporphyrin IX accumulation in HeLa cells expressing the R433K precursor with a mutated presequence) [Fratz 2014]; V423L/Y428R/P432E/R433I/G434N/E435Q/L437K (site-directed mutagenesis,) [Fratz 2014]; the truncation of the N-terminal region in mutant DELTAmALAS2 does not affect the Km values for either substrate while the kcat of the mutant enzyme, relative to that of the wild type enzyme, is increased by 22% [Stojanovski 2016b]; V501L/Y506R/P510E/R511I/G512N/E513Q/L515K (hyperactive mutant) [Na 2018b]; K221V (the mutant shows severely reduced catalytic efficiency towards succinyl-CoA compared to the wild type enzyme) [Stojanovski 2019]
Subunits in Mus musculus: dimer (2 * 56000, mouse enzyme expressed in Escherichia coli, SDS-PAGE) [Ferreira 1993]; dimer (2 * 56000, SDS-PAGE) [Tan 1996, Dailey 1997]; the active site is located at the subunit interface and contains catalytically essential residues from the two subunits [Tan 1996]; homodimer (the individual active sites are located at the dimeric interface and are composed of amino acids from each subunit) [Stojanovski 2015a]; homodimer [Stojanovski 2016a, Na 2018a, Na 2018b, Stojanovski 2019]; homodimer (2 * 52000, 36 N-terminal amino acid-truncated enzyme, SDS-PAGE) [Stojanovski 2016b]; homodimer (2 * 56000, native enzyme, SDS-PAGE) [Stojanovski 2016b]
Molecular weight in Mus musculus: 56000 Da (2 * 56000, mouse enzyme expressed in Escherichia coli, SDS-PAGE) [Ferreira 1993]; amino acid sequence alignment [Ferreira 1995b, Tan 1996, Tan 1998a]; 56000 Da (2 * 56000, SDS-PAGE) [Tan 1996, Dailey 1997]; 112000 Da (gel filtration) [Tan 1996, Dailey 1997]
pH optimum in Mus musculus: 8.5 (erythroid-specific isoform) [Ferreira 1995a]; 7.5 [Tan 1998a]; 7.5 (assay at) [Turbeville 2011, Stojanovski 2015a, Stojanovski 2014b, Stojanovski 2015b]; 7.5-8.5 [Stojanovski 2014a]
pH range in Mus musculus: 6.5-9.5 [Tan 1998a]; 1-3 (inactive at) [Stojanovski 2014a]; 9.5-10 (poorly active at) [Stojanovski 2014a]
Temperature optimum in Mus musculus: 30 °C (assay at) [Turbeville 2011]; 37 °C (assay at) [Stojanovski 2014a, Stojanovski 2015a]; 18 °C (assay at) [Stojanovski 2014b]; 18-37 °C (assay at) [Stojanovski 2015b]
pH stability in Mus musculus: the secondary structure of the enzyme is mostly resilient to pH changes. Partial unfolding is observed at pH 2.0, but further decreasing pH results in acid-induced refolding of the secondary structure to nearly native levels. The tertiary structure rigidity is lost under acidic and specific alkaline conditions, pH 10.5 and pH 9.5 at 37°C, where ALAS populates a molten globule state. As the enzyme becomes less structured with increased alkalinity, the chiral environment of the internal aldimine is also modified. Under acidic conditions, the pyridoxal 5-phosphate cofactor dissociates from the enzyme. Reaction with 8-anilino-1-naphthalenesulfonic acid corroborates increased exposure of hydrophobic clusters in the alkaline and acidic molten globules, far-UV and near-UV circular dichroism study, detailed overview. The alkaline molten globule state of ALAS is catalytically active [Stojanovski 2014a]
Thermal stability in Mus musculus: thermal stability of glycine-rich motif mutants is reduced compared to the wild-type [Gong 1996]; the secondary structure of the enzyme is mostly resilient to temperature changes, overview [Stojanovski 2014a]; 49.7 °C (melting temperature) [Stojanovski 2016b]
Stability in Mus musculus: short half-life [Dailey 1997]; in the presence of denaturing guanidine hydrochloride concentrations at pH 10.5, the rate of enzyme denaturation is 3times faster than at pH 7.5. Both guanidine hydrochloride- and temperature-induced denaturation reduce the enzyme stability at pH 10.5 [Stojanovski 2016a]
Cloning in Mus musculus: overexpression of mouse erythroid enzyme in Escherichia coli [Ferreira 1993]; transient expression of erythroid-specific isoform and promotor-mutant in HeLa cells, luciferase reporter gene [Hofer 2003]; expression of erythroid-specific isoform in MEL mutant under control of metallothionin promotor [Lake-Bullock 1993]; expression of erythroid-specific isoform ALAS-E and mutants in Escherichia coli [Ferreira 1995a, Gong 1998]; expression of wild-type and mutants in Escherichia coli [Gong 1996]; expression of His-tagged wild-type, mutant K313A, mutant R149A and dimer mutant K313A/R149A, each subunit from 1 plasmid, in Escherichia coli hemA- mutant [Tan 1996]; overexpression of His-tagged wild-type and mutants in Escherichia coli [Tan 1998a, Tan 1998b]; expressed in Escherichia coli [Turbeville 2011]; recombinant expression of wild-type and mutant enzymes [Stojanovski 2015a, Stojanovski 2015b]; gene ALAS, recombinant expression in HeLa cells, stable expression of enzyme variants in K-562 cells [Fratz 2014]
Purification in Mus musculus: recombinant from E. coli [Ferreira 1993, Dailey 1997]; recombinant wild-type and Lys313 mutants from Escherichia coli [Ferreira 1995a]; recombinant wild-type and mutants from E. coli [Gong 1996, Gong 1998]; recombinant of His-tagged wild-type and mutants from E. coli [Tan 1996, Tan 1998a]; recombinant wild-type and mutant enzymes [Stojanovski 2015a, Stojanovski 2015b]
Renaturation in Mus musculus: complete reversibility of guanidine hydrochloride-induced unfolding [Cheltsov 2003]
Application in Mus musculus: medicine (in mouse model of erythropoietic protoporphyria, isoflurane induces 5-aminolevulinate synthase activity and increases excretion of porphyrin precursors. Mice homozygotically lacking ferrochelatase activity and receiving anaestesia show enhanced 5-aminolevulinate synthase and Cyp2E1 activities in the liver and increased urinary excretion of porphyrin precursors) [Buzaleh 2009]; medicine (delivery of stable and highly active ALAS2 variants has the potential to expand and improve upon current photodynamic therapies regimes) [Fratz 2014]
Names used in Mus musculus: ALA-S [Rodriguez 2005]; mALAS-2 (mature form of the murine erythroid specific isoform of aminolevulinate synthase) [Hunter 2007]; 5-aminolevulinate synthase [Turbeville 2011, Fratz 2014]; ALAS [Turbeville 2011, Fratz 2014]; ALAS2 [Stojanovski 2014a, Stojanovski 2015a, Stojanovski 2015b, Stojanovski 2016a, Na 2018b, Stojanovski 2019]; erythroid 5-aminolevulinate synthase [Stojanovski 2015a]; ALAS2 (isoform) [Stojanovski 2016b, Na 2018a]

Protein in Cereibacter sphaeroides: studied in [Warnick 1971, Jordan 1986, Nandi 1978, Davies 1979a, Davies 1979b, Porra 1972, Tuboi 1971, Hayasaka 1974, Sato 1985a, Yubisui 1972, Ferreira 1995b, Shoolingin-Jordan 2003, Liu 2018]; enzyme exists in an inactive or low activity form which can under certain conditions become activated, spontaneous activation in presence of oxygen or an oxidizing agent shows a pH dependence with an optimum at about pH 7.0, assisted by 2-mercaptoethanol [Jordan 1972]; Y [Clement-Metral 1975, Fanica-Gaignier 1973b]; 2 isozymes; Y [Fanica-Gaignier 1973a]; expression in Escherichia coli [Xie 2003]; hemA (Q04512) (isolate 2.4.3; isolate 2.4.9; hemA (Q04512): isolate 2.4.1) [Stoian 2018]
Reaction and mechanism in Cereibacter sphaeroides: succinyl-CoA + glycine = 5-aminolevulinate + CoA + CO2 (mechanism) [Jordan 1986, Jordan 1972, Nandi 1978, Davies 1979b, Fanica-Gaignier 1973b, Ferreira 1995b]; succinyl-CoA + glycine = 5-aminolevulinate + CoA + CO2 (ordered bi-bi mechanism in which glycine binds first and 5-aminolevulinic acid dissociates last) [Fanica-Gaignier 1973b, Ferreira 1995b]
Natural substrates and products in Cereibacter sphaeroides: succinyl-CoA + glycine -> 5-aminolevulinate + CoA + CO2 (key enzyme in tetrapyrrole biosynthesis) [Jordan 1972]; succinyl-CoA + glycine -> 5-aminolevulinate + CoA + CO2 (rate-limiting enzyme of heme biosynthesis) [Jordan 1972]; succinyl-CoA + glycine -> 5-aminolevulinate + CoA + CO2 (regulatory mechanisms in hepatic and erythroid cells) [Ferreira 1995b]; succinyl-CoA + glycine -> 5-aminolevulinate + CoA + CO2 [Stoian 2018, Liu 2018]
Substrates and products in Cereibacter sphaeroides: succinyl-CoA + glycine -> 5-aminolevulinate + CoA + CO2 (absolute requirement for glycine) [Warnick 1971, Jordan 1986]; succinyl-CoA + glycine -> 5-aminolevulinate + CoA + CO2 (absolute requirement for succinyl-CoA) [Warnick 1971]; acetyl-CoA + glycine -> ? (low activity) [Jordan 1986]; butyryl-CoA + glycine -> ? (low activity) [Jordan 1986]; propionyl-CoA + glycine -> ? (low activity) [Jordan 1986]; succinyl-CoA + glycine -> 5-aminolevulinate + CoA + CO2 (enzyme utilizes acetyl-CoA, propionyl-CoA and butyryl-CoA at much lower rates) [Jordan 1986]; acetyl-CoA + glycine -> ? (at 2% the rate of the reaction with succinyl-CoA) [Jordan 1972]; alpha-glutamyl-CoA + glycine -> 6-amino-5-oxohexanoate + CoA + CO2 (at 9% the rate of the reaction with succinyl-CoA) [Jordan 1972]; succinyl-CoA + glycine => 5-aminolevulinate + CoA + CO2 (absolute requirement for glycine) [Jordan 1972]; succinyl-CoA-monomethyl ester + glycine -> 5-aminolevulinic acid methyl ester + CoA + CO2 (at 80% the rate of the reaction with succinyl-CoA) [Jordan 1972]; succinyl-CoA + glycine <=> 5-aminolevulinate + CoA + CO2 (glycine is formed by the reverse reaction under optimum conditions at 4-5% the rate of 5-aminolevulinate formed by the forward reaction under optimum conditions) [Nandi 1978]; succinyl-CoA + glycine -> 5-aminolevulinate + CoA + CO2 [Davies 1979a, Davies 1979b, Porra 1972, Tuboi 1971, Hayasaka 1974, Clement-Metral 1975, Sato 1985a, Yubisui 1972, Fanica-Gaignier 1973a, Fanica-Gaignier 1973b]; succinyl-CoA + glycine -> 5-aminolevulinate + CoA + CO2 (absolutely specific for glycine) [Ferreira 1995b]; 5-aminolevulinate-CoA -> 2-amino-3-hydroxycyclopent-2-en-1-one + CoASH (weak cyclization activity) [Liu 2018]
Cofactors in Cereibacter sphaeroides: pyridoxal 5'-phosphate (absolute requirement) [Warnick 1971]; pyridoxal 5'-phosphate (fully active with 0.05 mM pyridoxal 5'-phosphate) [Jordan 1986]; pyridoxal 5'-phosphate (weekly bound) [Jordan 1986]; pyridoxal 5'-phosphate (bound to the enzyme through a Schiff base linkage) [Jordan 1972, Davies 1979a]; pyridoxal 5'-phosphate [Nandi 1978, Porra 1972, Tuboi 1971, Hayasaka 1974, Clement-Metral 1975, Yubisui 1972, Fanica-Gaignier 1973b, Stoian 2018, Liu 2018]; pyridoxal 5'-phosphate (1 or 2 molecules of cofactor are bound per subunit of MW 50000 in hemiapoenzyme or holoenzyme, required) [Davies 1979b]; pyridoxal 5'-phosphate (required) [Sato 1985a, Ferreira 1995b]; pyridoxal 5'-phosphate (contains 1 molar equivalent of pyridoxal 5'-phosphate) [Fanica-Gaignier 1973a]
Metals and ions in Cereibacter sphaeroides: potassium ferricyanide (activates at 0.5 mM) [Warnick 1971]
Activators (+) in Cereibacter sphaeroides: dithiothreitol (activates) [Warnick 1971]; Activator protein (from Rhodopseudomonas sphaeroides) [Hayasaka 1974]; native activator protein (purified from cell extract) [Hayasaka 1974]; vitamin B12 (stimulates) [Sato 1985a]; EDTA (required) [Yubisui 1972]
Inhibitors (-) in Cereibacter sphaeroides: 2-mercaptoethanol (slightly at high concentration, 10 mM) [Warnick 1971]; dithiothreitol [Warnick 1971]; hemin [Warnick 1971, Jordan 1972, Hayasaka 1974, Sato 1985a, Yubisui 1972, Ferreira 1995b]; aminomalonate [Jordan 1986, Jordan 1972]; Cu2+ [Jordan 1986, Jordan 1972]; Fe2+ [Jordan 1986, Jordan 1972, Yubisui 1972]; hemin (reversible, noncompetitive) [Jordan 1986]; p-chloromercuribenzoate [Jordan 1986]; 2-hydroxyethyldisulfide [Jordan 1972]; 2-oxoglutarate [Jordan 1972]; Aminomethylphosphonate [Jordan 1972, Nandi 1978]; beta-Alanine [Jordan 1972]; Borohydride (in presence of pyridoxal 5'-phosphate) [Jordan 1972]; Diethyl aminomalonate [Jordan 1972]; ethanolamine [Jordan 1972]; Fe3+ (no inhibition) [Jordan 1972]; ferroheme [Jordan 1972]; hemoglobin [Jordan 1972]; iodoacetamide [Jordan 1972, Yubisui 1972]; Isobutylamine [Jordan 1972]; L-alanine [Jordan 1972]; L-threonine [Jordan 1972]; metalloporphyrins (containing Co2+, Zn2+ or Mg2+) [Jordan 1972]; myoglobin [Jordan 1972]; p-mercuribenzoate [Jordan 1972]; pyruvate [Jordan 1972]; aminomalonate (competitive versus glycine) [Nandi 1978]; Borohydride (aminomalonate protects; in presence of pyridoxal 5'-phosphate) [Nandi 1978]; product inhibition pattern for the forward reaction and the reverse reaction [Nandi 1978]; hemin (albumin protects; feed-back inhibition) [Porra 1972]; Mg-protoporphyrin [Hayasaka 1974, Yubisui 1972]; ATP [Clement-Metral 1975, Fanica-Gaignier 1973b]; FeCl3 (addition of imidazole at 0.2 mM prior to FeCl3 prevents inhibition) [Clement-Metral 1975]; 2-mercaptoethanol [Yubisui 1972]; Cu2+ (at low concentration) [Yubisui 1972]; Fe3+ (slight) [Yubisui 1972]; Hg2+ (2-mercaptoethanol protects partly) [Yubisui 1972]; N-ethylmaleimide (2-mercaptoethanol protect) [Yubisui 1972]; p-chloromercuribenzoate (2-mercaptoethanol protect partly) [Yubisui 1972]; protoporphyrin (weak) [Yubisui 1972]; Zn2+ [Yubisui 1972]; CoA (noncompetitive) [Fanica-Gaignier 1973b]; delta-aminolevuinate (competitive against glycine, noncompetitive against succinyl-CoA) [Fanica-Gaignier 1973b]; GTP [Fanica-Gaignier 1973b]; hemin (in the presence of 0.001 mM hemin, wild type isoform HemA retains 69% of its activity; in the presence of 0.001 mM hemin, wild type isoform HemT retains 90% of its activity while isoform HemA retains 62% of its activity) [Stoian 2018]
Ki in Cereibacter sphaeroides: 0.023 mM for aminomalonate [Nandi 1978]; 10 mM for Aminomethylphosphonate [Nandi 1978]; 0.12 mM for CoA (versus glycine) [Fanica-Gaignier 1973b]; 0.23 mM for 5-aminolevulinate (versus glycine) [Fanica-Gaignier 1973b]; 0.0006 mM for hemin (estimated value, isoform HemA, pH and temperature not specified in the publication) [Stoian 2018]; 0.008 mM for hemin (estimated value, isoform HemT, pH and temperature not specified in the publication) [Stoian 2018]

References:
[Warnick 1971] Warnick, G.R.; Burnham, B.F. Regulation of prophyrin biosynthesis. Purification and characterization of delta-aminolevulinic acid synthase (1971), J. Biol. Chem., 246, 6880-6885.
[Jordan 1986] Jordan, P.M.; Laghai-Newton, A. Purification of 5-aminolevulinate synthase (1986), Methods Enzymol., 123, 435-443.
[Jordan 1972] Jordan, P.M.; Shemin, D. delta-Aminolevulinic acid synthetase (1972), The Enzymes, 3rd Ed. (Boyer, P. D. , ed. ), 7, 339-356.
[Nandi 1978] Nandi, D.L. Studies on delta-aminolevulinic acid synthase of Rhodopseudomonas spheroides. Reversibility of the reaction, kinetic, spectral, and other studies related to the mechanism of action (1978), J. Biol. Chem., 253, 8872-8877.
[Ferreira 1993] Ferreira, G.C.; Dailey, H.A. Expression of mammalian 5-aminolevulinate synthase in Escherichia coli. Overproduction, purification, and characterization (1993), J. Biol. Chem., 268, 584-590.
[Davies 1979a] Davies, R.C.; Neuberger, A. Control of 5-aminolaevulinate synthetase activity in Rhodopseudomonas spheroides. Purification and properties of the high-activity form of the enzyme (1979), Biochem. J., 177, 649-659.
[Davies 1979b] Davies, R.C.; Neuberger, A. Control of 5-aminolaevulinate synthetase activity in Rhodopseudomonas spheroides. Binding of pyridoxal phosphate to 5-aminolaevulinate synthetase (1979), Biochem. J., 177, 661-671.
[Porra 1972] Porra, R.J.; Irving, E.A. The nature of the inhibition of delta-aminolevulinic acid synthetase by hemin (1972), Arch. Biochem. Biophys., 148, 37-43.
[Tuboi 1971] Tuboi, S.; Hayasaka, S. Control of delta-aminolevulinate synthetase activity in Rhodopseudomonas spheroides. I. Partial purification of the inactive form of fraction I (1971), Arch. Biochem. Biophys., 146, 282-290.
[Hayasaka 1974] Hayasaka, S.; Tuboi, S. Control of delta-aminolevulinate synthetase activity in Rhodopseudomonas spheroides. III. Partial purification of the fraction I activating enzyme and the occurrence of two forms of fraction II (1974), J. Biochem., 76, 157-168.
[Clement-Metral 1975] Clement-Metral, J.D.; Fanica-Gaignier, M. 5-Aminolevulinic-acid synthetases from Rhodopseudomonas spheroides Y. Comparison of the purification and properties of enzymes extracted from bacteria grown in different iron concentrations (1975), Eur. J. Biochem., 59, 73-77.
[Sato 1985a] Sato, K.; Ishida, K.; Mutsushika, O.; Shimizu, S. Purification and some properties of delta-aminolevulinate acid synthases from Protaminobacter ruber and Rhodopseudomonas speroides (1985), Agric. Biol. Chem., 49, 3415-3421.
[Yubisui 1972] Yubisui, T.; Yoneyama, Y. delta-Aminolevulinic acid synthetase of Rhodopseudomonas spheroides: purification and properties of the enzyme (1972), Arch. Biochem. Biophys., 150, 77-85.
[Fanica-Gaignier 1973a] Fanica-Gaignier, M.; Clement-Metral, J. 5-Aminolevulinic-acid synthetase of Rhodopseudomonas spheroides Y. Purification and some properties (1973), Eur. J. Biochem., 40, 13-18.
[Fanica-Gaignier 1973b] Fanica-Gaignier, M.; Clement-Metral, J. 5-Aminolevulinic-acid synthetase of Rhodopseudomonas spheroides Y. Kinetic mechanism and inhibition by ATP (1973), Eur. J. Biochem., 40, 19-24.
[Hofer 2003] Hofer, T.; Wenger, R.H.; Kramer, M.F.; Ferreira, G.C.; Gassmann, M. Hypoxic up-regulation of erythroid 5-aminolevulinate synthase (2003), Blood, 101, 348-350.
[Lake-Bullock 1993] Lake-Bullock, H.; Dailey, H.A. Biphasic ordered induction of heme synthesis in differentiating murine erythroleukemia cells: role of erythroid 5-aminolevulinate synthase (1993), Mol. Cell. Biol., 13, 7122-7132.
[Ferreira 1995a] Ferreira, G.C.; Vajapey, U.; Hafez, O.; Hunter, G.A.; Barber, M.J. Aminolevulinate synthase: lysine 313 is not essential for binding the pyridoxal phosphate cofactor but is essential for catalysis (1995), Protein Sci., 4, 1001-1006.
[Ferreira 1995b] Ferreira, G.C.; Gong, J. 5-Aminolevulinate synthase and the first step of heme biosynthesis (1995), J. Bioenerg. Biomembr., 27, 151-159.
[Gong 1996] Gong, J.; Kay, C.J.; Barber, M.J.; Ferreira, G.C. Mutations at a glycine loop in aminolevulinate synthase affect pyridoxal phosphate cofactor binding and catalysis (1996), Biochemistry, 35, 14109-14117.
[Tan 1996] Tan, D.; Ferreira, G.C. Active site of 5-aminolevulinate synthase resides at the subunit interface. Evidence from in vivo heterodimer formation (1996), Biochemistry, 35, 8934-8941.
[Dailey 1997] Dailey, H.A.; Dailey, T.A. Expression and purification of mammalian 5-aminolevulinate synthase (1997), Methods Enzymol., 281, 336-340.
[Tan 1998a] Tan, D.; Barber, M.J.; Ferreira, G.C. The role of tyrosine 121 in cofactor binding of 5-aminolevulinate synthase (1998), Protein Sci., 7, 1208-1213.
[Gong 1998] Gong, J.; Hunter, G.A.; Ferreira, G.C. Aspartate-279 in aminolevulinate synthase affects enzyme catalysis through enhancing the function of the pyridoxal 5'-phosphate cofactor (1998), Biochemistry, 37, 3509-3517.
[Tan 1998b] Tan, D.; Harrison, T.; Hunter, G.A.; Ferreira, G.C. Role of arginine 439 in substrate binding of 5-aminolevulinate synthase (1998), Biochemistry, 37, 1478-1484.
[Hunter 1999] Hunter, G.A.; Ferreira, G.C. Lysine-313 of 5-aminolevulinate synthase acts as a general base during formation of the quinonoid reaction intermediates (1999), Biochemistry, 38, 3711-3718.
[Xie 2003] Xie, L.; Hall, D.; Eiteman, M.A.; Altman, E. Optimization of recombinant aminolevulinate synthase production in Escherichia coli using factorial design (2003), Appl. Microbiol. Biotechnol., 63, 267-273.
[Shoolingin-Jordan 2003] Shoolingin-Jordan, P.M.; Al-Daihan, S.; Alexeev, D.; Baxter, R.L.; Bottomley, S.S.; Kahari, I.D.; Roy, I.; Sarwar, M.; Sawyer, L.; Wang, S.F. 5-Aminolevulinic acid synthase: mechanism, mutations and medicine (2003), Biochim. Biophys. Acta, 1647, 361-366.
[Cheltsov 2003] Cheltsov, A.V.; Guida, W.C.; Ferreira, G.C. Circular permutation of 5-aminolevulinate synthase: effect on folding, conformational stability, and structure (2003), J. Biol. Chem., 278, 27945-27955.
[Zhang 2005] Zhang, J.; Cheltsov, A.V.; Ferreira, G.C. Conversion of 5-aminolevulinate synthase into a more active enzyme by linking the two subunits: spectroscopic and kinetic properties (2005), Protein Sci., 14, 1190-1200.
[Rodriguez 2005] Rodriguez, J.A.; Martinez, M.D.; Gerez, E.; Batlle, A.; Buzaleh, A.M. Heme oxygenase, aminolevulinate synthetase and the antioxidant system in the brain of mice treated with porphyrinogenic drugs (2005), Cell. Mol. Biol., 51, 487-494.
[Hunter 2007] Hunter, G.A.; Zhang, J.; Ferreira, G.C. Transient kinetic studies support refinements to the chemical and kinetic mechanisms of aminolevulinate synthase (2007), J. Biol. Chem., 282, 23025-23035.
[Buzaleh 2009] Buzaleh, A.M.; Moran-Jimenez, M.J.; Garcia-Bravo, M.; Sampedro, A.; Batlle, A.M.; Enriquez de Salamanca, R.; Fontanellas, A. Induction of hepatic aminolevulinate acid synthetase activity by isoflurane in a genetic model for erythropoietic protoporphyria (2009), Cell. Mol. Biol., 55, 38-44.
[Okano 2010] Okano, S.; Zhou, L.; Kusaka, T.; Shibata, K.; Shimizu, K.; Gao, X.; Kikuchi, Y.; Togashi, Y.; Hosoya, T.; Takahashi, S.; Nakajima, O.; Yamamoto, M. Indispensable function for embryogenesis, expression and regulation of the nonspecific form of the 5-aminolevulinate synthase gene in mouse (2010), Genes Cells, 15, 77-89.
[Lendrihas 2010a] Lendrihas, T.; Hunter, G.A.; Ferreira, G.C. Serine 254 enhances an induced fit mechanism in murine 5-aminolevulinate synthase (2010), J. Biol. Chem., 285, 3351-3359.
[Lendrihas 2009] Lendrihas, T.; Zhang, J.; Hunter, G.A.; Ferreira, G.C. Arg-85 and Thr-430 in murine 5-aminolevulinate synthase coordinate acyl-CoA-binding and contribute to substrate specificity (2009), Protein Sci., 18, 1847-1859.
[Turbeville 2011] Turbeville, T.D.; Zhang, J.; Adams, W.C.; Hunter, G.A.; Ferreira, G.C. Functional asymmetry for the active sites of linked 5-aminolevulinate synthase and 8-amino-7-oxononanoate synthase (2011), Arch. Biochem. Biophys., 511, 107-117.
[Stojanovski 2014a] Stojanovski, B.M.; Breydo, L.; Hunter, G.A.; Uversky, V.N.; Ferreira, G.C. Catalytically active alkaline molten globular enzyme: effect of pH and temperature on the structural integrity of 5-aminolevulinate synthase (2014), Biochim. Biophys. Acta, 1844, 2145-2154.
[Stojanovski 2015a] Stojanovski, B.M.; Ferreira, G.C. Murine erythroid 5-aminolevulinate synthase: adenosyl-binding site Lys221 modulates substrate binding and catalysis (2015), FEBS open bio, 5, 824-831.
[Stojanovski 2014b] Stojanovski, B.M.; Hunter, G.A.; Jahn, M.; Jahn, D.; Ferreira, G.C. Unstable reaction intermediates and hysteresis during the catalytic cycle of 5-aminolevulinate synthase: implications from using pseudo and alternate substrates and a promiscuous enzyme variant (2014), J. Biol. Chem., 289, 22915-22925.
[Stojanovski 2015b] Stojanovski, B.M.; Ferreira, G.C. Asn-150 of murine erythroid 5-aminolevulinate synthase modulates the catalytic balance between the rates of the reversible reaction (2015), J. Biol. Chem., 290, 30750-30761.
[Fratz 2014] Fratz, E.J.; Hunter, G.A.; Ferreira, G.C. Expression of murine 5-aminolevulinate synthase variants causes protoporphyrin IX accumulation and light-induced mammalian cell death (2014), PLoS ONE, 9, e93078.
[Stojanovski 2016a] Stojanovski, B.M.; Breydo, L.; Uversky, V.N.; Ferreira, G.C. The unfolding pathways of the native and molten globule states of 5-aminolevulinate synthase (2016), Biochem. Biophys. Res. Commun., 480, 321-327 .
[Stojanovski 2016b] Stojanovski, B.M.; Breydo, L.; Uversky, V.N.; Ferreira, G.C. Murine erythroid 5-aminolevulinate synthase Truncation of a disordered N-terminal extension is not detrimental for catalysis (2016), Biochim. Biophys. Acta, 1864, 441-452 .
[Na 2018a] Na, I.; Catena, D.; Kong, M.J.; Ferreira, G.C.; Uversky, V.N. Anti-correlation between the dynamics of the active site loop and C-terminal tail in relation to the homodimer asymmetry of the mouse erythroid 5-aminolevulinate synthase (2018), Int. J. Mol. Sci., 19, 1899 .
[Na 2018b] Na, I.; DeForte, S.; Stojanovski, B.M.; Ferreira, G.C.; Uversky, V.N. Molecular dynamics analysis of the structural and dynamic properties of the functionally enhanced hepta-variant of mouse 5-aminolevulinate synthase (2018), J. Biomol. Struct. Dyn., 36, 152-165 .
[Stojanovski 2019] Stojanovski, B.M.; Hunter, G.A.; Na, I.; Uversky, V.N.; Jiang, R.H.Y.; Ferreira, G.C. 5-Aminolevulinate synthase catalysis The catcher in heme biosynthesis (2019), Mol. Genet. Metab., 128, 178-189 .
[Stoian 2018] Stoian, N.; Kaganjo, J.; Zeilstra-Ryalls, J. Resolving the roles of the Rhodobacter sphaeroides HemA and HemT 5-aminolevulinic acid synthases (2018), Mol. Microbiol., 110, 1011-1029 .
[Liu 2018] Liu, J.; Kaganjo, J.; Zhang, W.; Zeilstra-Ryalls, J. Investigating the bifunctionality of cyclizing and classical 5-aminolevulinate synthases (2018), Protein Sci., 27, 402-410 .